A mathematical model


Rules and equations
- d(PO2_pc)/dt = (Fpc * (CtO2_sc - CtO2_pc) + DL_O2 * (PA_O2 - PO2_pc) * 0.00267857) / (Vpc * (alphaO2 + H * CHb * dSHbO2dPO2_pc)) * 16.6667
- d(PO2_sc)/dt = (Fsc * (CtO2_pc - CtO2_sc) + PS * alphaO2 * (PO2_isf - PO2_sc) * 0.001) / (Vsc * (alphaO2 + H * CHb * dSHbO2dPO2_sc)) * 16.6667
- SHbO2_pc = (PO2_pc / P50_O2)^nH / ((PO2_pc / P50_O2)^nH + 1)
- SHbO2_sc = (PO2_sc / P50_O2)^nH / ((PO2_sc / P50_O2)^nH + 1)
- dSHbO2dPO2_pc = nH * PO2_pc^(-1) * (PO2_pc / P50_O2)^nH / ((PO2_pc / P50_O2)^nH + 1)^2
- dSHbO2dPO2_sc = nH * PO2_sc^(-1) * (PO2_sc / P50_O2)^nH / ((PO2_sc / P50_O2)^nH + 1)^2
- CtO2_pc = alphaO2 * PO2_pc + CHb * SHbO2_pc * H
- CtO2_sc = alphaO2 * PO2_sc + CHb * SHbO2_sc * H
- DL_O2 = (sqrt(Vpc / Vpcmax) * (0.397 + 0.0085 * PO2_pc - 0.00013 * PO2_pc^2) + 5.1e-07 * PO2_pc^3 * 31.6228) * 0.0316228
- d(PO2_isf)/dt = (PS * (PO2_sc - PO2_isf) / Visf - V_O2 / (alphaO2 * Visf) * 1000) * 0.0166667
- PD_N2 = (PD + Pao * 1.3565 - PD_O2 * 1.3565 - PD_CO2 * 1.3565) * 0.737191
- PC_N2 = (Pc + Ppl + Pao * 1.3565 - PC_O2 * 1.3565 - PC_CO2 * 1.3565) * 0.737191
- PA_N2 = (PA + Pao * 1.3565 - PA_O2 * 1.3565 - PA_CO2 * 1.3565) * 0.737191
- Rs = As * exp(Ks * (VA - RV) / (Vstar - RV)) + Bs
- Rc = Kc * (Vcmax / Vc)^2
- V_O2 = Vcytox * alphaO2 * PO2_isf / (Kcytox + alphaO2 * PO2_isf)
- O2flux = DL_O2 * (PA_O2 - PO2_pc) * 22400 * 0.00267857
- d(PCO2_pc)/dt = (Fpc * (CtCO2_sc - CtCO2_pc) + DL_CO2 * (PA_CO2 - PCO2_pc) * 0.00267857) / (Vpc * (alphaCO2 + H * CHb * dSHbCO2dPCO2_pc)) * 16.6667
- d(PCO2_sc)/dt = (Fsc * (CtCO2_pc - CtCO2_sc) + PS * alphaCO2 * (PCO2_isf - PCO2_sc) * 0.001) / (Vsc * (alphaCO2 + H * CHb * dSHbCO2dPCO2_sc)) * 16.6667
- SHbCO2_pc = PCO2_pc / P50_CO2 / (PO2_pc / P50_CO2 + 1)
- SHbCO2_sc = PCO2_sc / P50_CO2 / (PCO2_sc / P50_CO2 + 1)
- dSHbCO2dPCO2_pc = PCO2_pc^(-1) * PCO2_pc / P50_CO2 / (PCO2_pc / P50_CO2 + 1)^2
- d(Vc)/dt = (Pmus - Pc - Pcw) / (Ru + Rs) - (Pc - Pl - Pve) / Rs
- d(dV)/dt = (Vcw - dV) / tau
- Vcw = VA + VD
- d(VA)/dt = (Pc - Pl - Pve) / Rs - Pstp * Tbody / ((PA + 760 * 1.3565) * Tstp) * (O2flux + CO2flux) * 2.26083e-05
- d(Vve)/dt = Pve / Rve * (-1) - (Pc - Pl - Pve) / Rs
- Pcw = Acw * (-1) + Bcw * log10((TLC - RV) / (Vcw - RV) - 0.999)
- CtCO2_pc = alphaCO2 * PCO2_pc + CHb * SHbCO2_pc * H
- dSHbCO2dPCO2_sc = PCO2_sc^(-1) * PCO2_sc / P50_CO2 / (PCO2_sc / P50_CO2 + 1)^2
- CtCO2_sc = alphaCO2 * PCO2_sc + CHb * SHbCO2_sc * H
- DL_CO2 = sqrt(Vpc / Vpcmax) * 16.67 * 0.0316228
- d(PCO2_isf)/dt = (PS * (PCO2_sc - PCO2_isf) / Visf + V_CO2 / (alphaCO2 * Visf) * 1000) * 0.0166667
- Pl = Al * exp(Kl * VA) + Bl
- PA = Ppl + Pl + Pve
- Pc = {Ac - Bc * (Vc / Vcmax - 0.7)^2 if Vc / Vcmax < 0.5; otherwise 5.6 - Bcp * log10(Vcmax / Vc - 0.999)}
- Pve = Vve / Cve
- Ppl = Pcw - Pmus
- PplmmHg = Ppl * 0.737191
- Pmus = Amus * sin(f * time * 0.10472) + Amus
- V_CO2 = RQ * V_O2
- CO2flux = DL_CO2 * (PA_CO2 - PCO2_pc) * 22400 * 0.00267857
- QdotCA = (Pc + Ppl - PA) / Rs * 1000
- QdotDC = (PD - (Pc + Ppl)) / Rc * 1000
- QdotED = QdotDC
- Pao_O2 = (Pao - PH2O) * 0.21
- Pao_CO2 = (Pao - PH2O) * 0.0003
- Pao_N2 = Pao - PH2O - Pao_O2 - Pao_CO2

Parameters
alphaO2 = 1.36e-06 M/mmHg; Pstp = 760 mmHg; Vpcmax = 0.07125 litre; Ru cmH2O*sec/L; Fpc liter/min; Vsc ml; PC_CO2 = 35 mmHg; FRC = 2.42 litre; Pao = 760 mmHg; Tstp = 273 K; PO2_pc = 100 mmHg; Ku = 0.46 cmH2O*sec^2/L^2
Cve = 0.5 L/cmH2O; Ks = -10.9; Bcw = -3.5 cmH2O; RV = 1.9 litre; Kl = 1 1/L; alphaCO2 = 3.264e-05 M/mmHg; Acw = 1.4 cmH2O; RQ = 0.8; Bcp = 3.73 cmH2O; PtsPerCyc = 60; PH2O = 47 mmHg; P50_CO2 = 250 mmHg
Kc = 0.21 cmH2O*sec/L; PCO2_isf = 60 mmHg; dV = 2 litre; Tbody = 300 K; f = 10 1/min; PA_CO2 = 35 mmHg; PCO2_sc = 50 mmHg; Poff = 0; Vc = 0.15 litre; PA_O2 = 100 mmHg; numCycles = 1; PS = 600000 ml/min
Vcmax = 0.185 litre; PO2_isf = 25 mmHg; VT = 0.5 litre; Vpc ml; PC_O2 = 100 mmHg; Vcytox = 0.0126 mol/min; Vve = 0.001 litre; Fsc liter/min; H = 0.45; PD_O2 = 100 mmHg; P50_O2 = 26.5 mmHg; PD cmH2O
TLC = 7.3 litre; Amus = 2 cmH2O; Bs = 0.02 cmH2O*sec/L; VD = 0.185 litre; CHb = 0.0204 M; PO2_sc = 40 mmHg; VA = 1.8 litre; Bl = -0.5 cmH2O; Rve = 1 cmH2O*sec/L; Visf = 48000 ml; Bc = 37.3 cmH2O; nH = 3.5
Vstar = 5.3 litre; Au = 0.34 cmH2O*sec/L; As = 2.2 cmH2O*sec/L; Al = 0.2 cmH2O; Kcytox = 1e-09 M; PD_CO2 = 35 mmHg; Ac = 7.09 cmH2O; PCO2_pc = 40 mmHg; tau = 0.1 second

This is GasExch_Lu_2001_0 (Physiome JSim model).



MODEL NUMBER: 0145 MODEL NAME: GasExch_Lu_2001 SHORT DESCRIPTION: Model for O2, CO2, and N2 in airways and O2, CO2 in blood of circulating system. Lu et al 2001. DETAILED DESCRIPTION: This model is based on the gas exchange model presented in Lu et al. (2001) Am J Physiol Heart Circ Physiol 281: H2661-2679. It is coupled with the airway mechanics model referenced in the same publication. The system describes oxygen, carbon dioxide and nitrogen concentrations in three lumped airway compartments and the oxygen and carbon dioxide concentrations in two lumped circulatory compartments. Influence of pCO2 on hemoglobin binding of O2 is included.
SHORTCOMINGS/GENERAL COMMENTS: - Specific inadequacies or next level steps
KEY WORDS: Respiratory system, air-blood gas exchange, oxygen, carbon dioxide, nitrogen, ventilation, breathing mechanics, diffusion, alveolar flux, Publication, Tutorial
REFERENCES: Lu K, Clark JW, Ghorbel FH, Ware DL, Bidani A. A human cardiopulmonary system model applied to the analysis of the Valsalva maneuver. Am J Physiol Heart Circ Physiol. 281: H2661-H2679, 2001.
Athanasiades A, Ghorbel F, Clark JW, Niranjan SC, Olansen J, Zwischenberger JB, Bidani A. Energy analysis of a nonlinear model of the normal human lung. Journal of Biological Systems. 8(2): 115-139, 2000.
Ohm GS. Die galvanische Kette mathematisch bearbeitet, 1827
REVISION HISTORY: Original Author : MNeal Date: 06/12/07 Revised by: BEJ Date:28jun11 : Update comment format